Organism: Bacillus amyloliquefaciens FZB42
Source: RegPrecise 3
Regulator type: RNA regulatory element
Size: 1 genes in 1 operons
Method: comparative genomics reconstruction; positions are relative to the first gene's start codon

Regulated operons:
- serS. Element: GAAAAGCGTTGACAG... at -266 (score 125.9). Genes: serS (RBAM_000160): Seryl-tRNA synthetase (EC 6.1.1.11).

Regulon: T-box(Ser) regulon
Biological process: Amino acid metabolism
Effector: Ser-tRNA
Regulator family: RF00230
Regulog: T-box(Ser) - Bacillales
